Transcription factor: Nr4a2 (nuclear receptor subfamily 4, group A, member 2)
Species: Mus musculus
Database: TRRUST v2
Content: regulatory links found by sentence-based text mining and checked by hand

Activated targets (5):
- Tnc (tenascin C): PMID 17038671
- Gch1 (GTP cyclohydrolase 1): PMID 17394463
- Spp1 (secreted phosphoprotein 1): PMID 14988426
- Pitx3 (paired-like homeodomain transcription factor 3): PMID 22363463
- Foxp3 (forkhead box P3): PMID 21468021

Repressed targets (2):
- Mmp1a (matrix metallopeptidase 1a (interstitial collagenase)): PMID 17283078
- Kcnb1 (potassium voltage gated channel, Shab-related subfamily, member 1): PMID 16972792

Targets, direction not stated (5):
- Apom (apolipoprotein M): PMID 17977826
- Nrp1 (neuropilin 1): PMID 16638018
- Ptpru (protein tyrosine phosphatase receptor type U): PMID 19515692
- Slc18a2 (solute carrier family 18 (vesicular monoamine), member 2): PMID 19780901
- Slc6a3 (solute carrier family 6 (neurotransmitter transporter, dopamine), member 3): PMID 19780901
